Impairment, Learning and memory leads to Decreased, locomotion
Key event relationship 1644, AOP-Wiki
Upstream event: Impairment, Learning and memory
Downstream event: Decreased, locomotion

Part of:
- Histamine (H2) receptor antagonism leading to reduced survival (AOP 99)